A scheme illustrating the lactate shuttling pathway in glycolytic and oxidative cancer cells
Monocarboxylate Transporters: Therapeutic Targets and Prognostic Factors in Disease. RS Jones, et al. Clin Pharmacol Ther. ;100(5):454-463. PMC5533588, F1

A scheme illustrating the lactate shuttling pathway in glycolytic and oxidative cancer cells. Glycolytic cancer cells (Left), dependent on glucose uptake via glucose transporters (GLUTs), undergo glycolysis to produce pyruvate and ATP, in which pyruvate undergoes further metabolism into lactate via lactate dehydrogenase A (LDHA). Proton symport-mediated lactate efflux occurs by MCT4. In oxidative cancer cells (Right), proton symport-mediated lactate influx and efflux occurs by MCT1. In these cells, lactate is transformed into pyruvate via lactate dehydrogenase B (LDHB) with the generation of NADH as a byproduct. These two metabolic products are then incorporated into the TCA cycle in mitochondria, to supplement the production of ATP via the oxidative phosphorylation pathway. This figure and caption was adapted from Perez-Escuredo et al.

Possible Mus musculus genes, matched automatically to the figure's text: Ldha, Ldhb, mct1
